MNXR186940: tryptophanyl aminopeptidase

Reaction: H(+) + N-Terminal amino acid + L-tryptophan = a peptide with an N-terminal L-tryptophan + H2O
Mass and charge balanced.
Compounds:
- H(+) (MNXM1; mnx:PROTON), H, charge 1, SMILES [H+]
- N-Terminal amino acid (MNXM729030; keggC:C01076), C2H3NO*2, charge 0, SMILES [*]C(=O)[C@H]([*])N
- L-tryptophan (MNXM741553; chebi:57912), C11H12N2O2, charge 0, SMILES [NH3+][C@@H](CC1=CNC2=C1C=CC=C2)C(=O)[O-]
- a peptide with an N-terminal L-tryptophan (MNXM21347; metacycM:Protein-With-N-Terminal-Tryptophans), C13H14N3O2*2, charge 1, SMILES [*]C(=O)[C@H]([*])NC(=O)[C@@H]([NH3+])CC1=CNC2=C1C=CC=C2
- H2O (WATER; mnx:WATER), H2O, charge 0, SMILES [H]O[H]
EC numbers: 3.4.11.17 (tryptophanyl aminopeptidase)

The same reaction in each source database:
- ModelSEED rxn46563: H2O + Protein-With-N-Terminal-Tryptophans = L-Tryptophan + N-Terminal amino acid
